Pathway figure: Endoplasmic Reticulum Stress and Unfolded Protein Response Signaling in Plants
Paper: Endoplasmic Reticulum Stress and Unfolded Protein Response Signaling in Plants. Hakim Manghwar, et al. Int J Mol Sci. 2022 Jan;23(2):828. PMC8775474, F3

Caption: Overview of the pathway for UPR signaling. UPR signaling pathways in plants have two arms/branches. One branch contains the dual protein kinase and ribonuclease, IRE1, responsible for splicing bZIP60 mRNA when activated. The other branch is mediated by bZIP17 and bZIP28, two ER membrane-anchored TFs. A frameshift is introduced by splicing bZIP60(u) mRNA so that the resulting spliced type bZIP60(s) mRNA is translated into a nucleus-targeted TF. In response to ER stress, the bZIP17 and/or bZIP28 are mobilized and transported to the Golgi, where resident site-1 and site-2 proteases process them and release their cytosolic TF domains [bZIP17(p) and/or bZIP28(p)] into the cytoplasm for further importation into the nucleus. The bZIP17(p) and bZIP28(p) can homodimerize or heterodimerize in the nucleus, where they bind to the promoters and regulate the expression of genes that respond to stress. This figure was created using BioRender software.
